Left side:
- agmatine [agmatinium(2+)]: CHEBI:58145; formula C5H16N4, charge 2; SMILES NC(=[NH2+])NCCCC[NH3+]
- O2 [dioxygen]: CHEBI:15379; formula O2, charge 0; SMILES O=O
- H2O [water]: CHEBI:15377; formula H2O, charge 0; SMILES O
Right side:
- N-amidino-(2R)-hydroxypyrrolidine [(2R)-2-hydroxypyrrolidine-1-carboximidamide(1+)]: CHEBI:180910; formula C5H12N3O, charge 1; SMILES NC(=[NH2+])N1CCC[C@H]1O
- H2O2 [hydrogen peroxide]: CHEBI:16240; formula H2O2, charge 0; SMILES OO
- NH4(+) [ammonium]: CHEBI:28938; formula H4N, charge 1; SMILES [NH4+]
Reaction SMILES (left to right): NC(=[NH2+])NCCCC[NH3+].O=O.[H]O[H]>>NC(=[NH2+])N1CCC[C@H]1O.[H]OO[H].[H][N+]([H])([H])[H]
Status: approved, chemically balanced.

Literature: PMID:11846789

These participants make up RHEA:69160: agmatine + O2 + H2O = N-amidino-(2R)-hydroxypyrrolidine + H2O2 + NH4(+)
